Organism: Homo sapiens
Category: Protein Pathway / Protein/Peptide Hormone-Mediated; Developmental Signaling; Neurological Signaling; Kinase Signaling; Gene Regulatory; Cellular Response

Summary
Gonadotropin-releasing hormone (GnRH), a hypothalamic neuropeptide, is a main regulator of male and female reproductive function in mammals. GnRH is required for reproduction. GnRH is secreted from the hypothalamus and acts on G-protein coupled receptors in the anterior pituitary. GnRH regulates the production and release of luteinizing hormone (LH) and follicle-stimulating hormone (FSH) gonadotropins, controlling gametogenesis and steroidogenesis. Activated phospholipase C activates IP3 to release intracellular calcium from the endoplasmic reticulum thereby increasing cytoplasmic calcium. Diacylglycerol is also activated by phospholipase C to stimulate the PKC pathway. The PKC pathway leads to the activation of epidermal growth factor (EGF) receptor and mitogen-activated protein kinases (MAPKs), extracellular-signal-regulated kinase (ERK), Jun N-terminal kinase (JNK) and p38 MAPK. MAPKs are activated and translocate to the nucleus causing the transcription of gonadotropin genes. GnRH also activates G proteins causing the activation of adenylyl cyclase to generate cAMP. cAMP stimulates PKA to phosphorylate and activate transcription factors that translocate to the nucleus for gene transcription. GnRH also promotes secretion of metalloproteinases (MMPs) which regulate the transcription of gonadotropin subunit genes and the GnRHR gene via autocrine/paracrine mechanisms. PKC induces the release of activated MMPs that mediate transactivation of epidermal growth factor receptor (EGFR) which may result in the modulation of gonadotropin subunit genes.

Reactions
1. Transport: Calcium [Cytoplasm] => Calcium [Endoplasmic Reticulum]

Regulation
cAMP-dependent protein kinase catalytic subunit alpha (PRKACA) activates (+) [Cyclic AMP-dependent transcription factor ATF-4:Phosphate]
Phospholipase D1 (PLD1) activates (+) Phosphatidic Acid
[Cyclic AMP-dependent transcription factor ATF-4:Phosphate] activates (+) Lutropin subunit beta (LHB)
Cytosolic phospholipase A2 beta (PLA2G4B) activates (+) Arachidonic acid
[Cyclic AMP-dependent transcription factor ATF-4:Phosphate] activates (+) Follitropin subunit beta (FSHB)
Cell division control protein 42 homolog (CDC42) activates (+) Mitogen-activated protein kinase kinase kinase 1 (MAP3K1)
Proto-oncogene tyrosine-protein kinase Src (SRC) activates (+) Cell division control protein 42 homolog (CDC42)
[Cyclic AMP-dependent transcription factor ATF-4:Phosphate] activates (+) Glycoprotein hormones alpha chain (CGA)
Mitogen-activated protein kinase kinase kinase 2 (MAP3K2) activates (+) [Dual specificity mitogen-activated protein kinase kinase 3:Phosphate]
Protein kinase C complex (PRKCB, PRKCA) activates (+) [RAF proto-oncogene serine/threonine-protein kinase:Phosphate]
[Dual specificity mitogen-activated protein kinase kinase 3:Phosphate] activates (+) [Mitogen-activated protein kinase 14:Phosphate]
GTPase HRas (HRAS) activates (+) [RAF proto-oncogene serine/threonine-protein kinase:Phosphate]
[RAF proto-oncogene serine/threonine-protein kinase:Phosphate] activates (+) [Dual specificity mitogen-activated protein kinase kinase 1:Phosphate]
[Dual specificity mitogen-activated protein kinase kinase 1:Phosphate] activates (+) [Phosphate:Mitogen-activated protein kinase 1]
[Phosphate:Mitogen-activated protein kinase 1] activates (+) [Phosphate:Early growth response protein 1:ELK1]
[Phosphate:Early growth response protein 1:ELK1] activates (+) Glycoprotein hormones alpha chain (CGA)
[Phosphate:Early growth response protein 1:ELK1] activates (+) Lutropin subunit beta (LHB)
Mitogen-activated protein kinase kinase kinase 1 (MAP3K1) activates (+) [Phosphate:Dual specificity mitogen-activated protein kinase kinase 7]
[Phosphate:Early growth response protein 1:ELK1] activates (+) Follitropin subunit beta (FSHB)
[Phosphate:Dual specificity mitogen-activated protein kinase kinase 7] activates (+) [Phosphate:Mitogen-activated protein kinase 8]
[Phosphate:Transcription factor AP-1] activates (+) Lutropin subunit beta (LHB)
[Phosphate:Mitogen-activated protein kinase 8] activates (+) [Phosphate:Transcription factor AP-1]
[Phosphate:Transcription factor AP-1] activates (+) Glycoprotein hormones alpha chain (CGA)
[Phosphate:Transcription factor AP-1] activates (+) Follitropin subunit beta (FSHB)
Growth factor receptor-bound protein 2 (GRB2) activates (+) Son of sevenless homolog 1 (SOS1)
Gonadotropin-releasing hormone receptor (GNRHR) activates (+) Guanine nucleotide-binding protein alpha
Progonadoliberin-1 (GNRH1) activates (+) Gonadotropin-releasing hormone receptor (GNRHR)
Guanine nucleotide-binding protein alpha activates (+) Adenylate cyclase type 1 (ADCY1)
cAMP activates (+) cAMP-dependent protein kinase catalytic subunit alpha (PRKACA)
Adenylate cyclase type 1 (ADCY1) activates (+) cAMP
Gonadotropin-releasing hormone receptor (GNRHR) activates (+) Guanine nucleotide-binding protein subunit alpha-11 (GNA11)
1-phosphatidylinositol 4,5-bisphosphate phosphodiesterase beta1 activates (+) IP3
Guanine nucleotide-binding protein subunit alpha-11 (GNA11) activates (+) 1-phosphatidylinositol 4,5-bisphosphate phosphodiesterase beta1
Calcium activates (+) Calmodulin-like protein 6 (CALML6)
IP3 activates (+) Inositol 1,4,5-trisphosphate receptor type 1 (ITPR1) 
1-phosphatidylinositol 4,5-bisphosphate phosphodiesterase beta1 activates (+) DG
Calmodulin-like protein 6 (CALML6) activates (+) Ternary complex (LRRC7, CAMK2a, ACTN4) (ACTN4, LRRC7, CAMK2A)
DG activates (+) Protein kinase C complex (PRKCB, PRKCA)
Voltage-dependent L-type calcium channel (CACNA1D, CACNA1F, CACNA1S, CACNA1C) activates (+) Protein kinase C complex (PRKCB, PRKCA)
Calcium activates (+) Voltage-dependent L-type calcium channel (CACNA1S, CACNA1C, CACNA1F, CACNA1D)
MMP2-MMP14 (MMP2, MMP14) activates (+) Proheparin-binding EGF-like growth factor (HBEGF)
Protein kinase C complex (PRKCB, PRKCA) activates (+) Voltage-depenent L-type calcium channel (CACNB1, CACNA1C, CACNA2D2)
Epidermal growth factor receptor (EGFR) activates (+) Growth factor receptor-bound protein 2 (GRB2)
Proheparin-binding EGF-like growth factor (HBEGF) activates (+) Epidermal growth factor receptor (EGFR)
Son of sevenless homolog 1 (SOS1) activates (+) GTPase HRas (HRAS)

Proteins
Dual specificity mitogen-activated protein kinase kinase 7 (MAP2K7, O14733); Protein kinase C alpha type (PRKCA, P17252); Mitogen-activated protein kinase 1 (MAPK1, P28482); Growth factor receptor-bound protein 2 (GRB2, P62993); Epidermal growth factor receptor (EGFR, P00533); Phospholipase D1 (PLD1, Q13393); ETS domain-containing protein Elk-1 (ELK1, P19419); Son of sevenless homolog 1 (SOS1, Q07889); 72 kDa type IV collagenase (MMP2, P08253); GTPase HRas (HRAS, P01112); Calcium/calmodulin-dependent protein kinase type II subunit alpha (CAMK2A, Q9UQM7); Leucine-rich repeat-containing protein 7 (LRRC7, Q96NW7); cAMP-dependent protein kinase catalytic subunit alpha (PRKACA, P17612); Calmodulin-like protein 6 (CALML6, Q8TD86); Gonadotropin-releasing hormone receptor (GNRHR, P30968); Progonadoliberin-1 (GNRH1, P01148); Protein kinase C beta type (PRKCB, P05771); Inositol 1,4,5-trisphosphate receptor type 1 (ITPR1, Q14643); Cyclic AMP-dependent transcription factor ATF-4 (ATF4, P18848); Voltage-dependent L-type calcium channel subunit alpha-1D (CACNA1D, Q01668); Voltage-dependent L-type calcium channel subunit alpha-1C (CACNA1C, Q13936); Cell division control protein 42 homolog (CDC42, P60953); Guanine nucleotide-binding protein G(s) subunit alpha isoforms short (GNAS, P63092); Adenylate cyclase type 1 (ADCY1, Q08828); Lutropin subunit beta (LHB, P01229); Glycoprotein hormones alpha chain (CGA, P01215); Follitropin subunit beta (FSHB, P01225); Cytosolic phospholipase A2 beta (PLA2G4B, P0C869); Voltage-dependent calcium channel subunit alpha-2/delta-2 (CACNA2D2, Q9NY47); Voltage-dependent L-type calcium channel subunit alpha-1F (CACNA1F, O60840); Guanine nucleotide-binding protein subunit alpha-11 (GNA11, P29992); Mitogen-activated protein kinase kinase kinase 1 (MAP3K1, Q13233); Dual specificity mitogen-activated protein kinase kinase 1 (MAP2K1, Q02750); Matrix metalloproteinase-14 (MMP14, P50281); 1-phosphatidylinositol 4,5-bisphosphate phosphodiesterase beta-1 (PLCB1, Q9NQ66); Alpha-actinin-4 (ACTN4, O43707); Voltage-dependent L-type calcium channel subunit alpha-1S (CACNA1S, Q13698); Voltage-dependent L-type calcium channel subunit beta-1 (CACNB1, Q02641); Proto-oncogene tyrosine-protein kinase Src (SRC, P12931); Mitogen-activated protein kinase 14 (MAPK14, Q16539); RAF proto-oncogene serine/threonine-protein kinase (RAF1, P04049); Proheparin-binding EGF-like growth factor (HBEGF, Q99075); Mitogen-activated protein kinase kinase kinase 2 (MAP3K2, Q9Y2U5); Mitogen-activated protein kinase 8 (MAPK8, P45983); Dual specificity mitogen-activated protein kinase kinase 3 (MAP2K3, P46734); Transcription factor AP-1 (JUN, P05412); Early growth response protein 1 (EGR1, P18146)

Metabolites
Arachidonic acid; Calcium; DG; IP3; Phosphate; Phosphatidic Acid; cAMP

References
PMID 24312080, PMID 23994024, PMID 3093273, PMID 3131741, PMID 3127824, PMID 24482543, PMID 12853948, PMID 12690205, PMID 2843813

Pathway: GnRH Signaling Pathway (SMP0063811, PW064816)